L-serine biosynthesis in Stenotrophomonas maltophilia (strain R551-3)

Class: Amino-acid biosynthesis

Sub-pathway: L-serine from 3-phospho-D-glycerate
Step 2 of 3: Phosphoserine aminotransferase, gene serC (Smal_2540), UniProt B4SP45, EC 2.6.1.52
  O-phospho-L-serine + 2-oxoglutarate = 3-phosphooxypyruvate + L-glutamate [RHEA:14329]
  4-(phosphooxy)-L-threonine + 2-oxoglutarate = (R)-3-hydroxy-2-oxo-4-phosphooxybutanoate + L-glutamate [RHEA:16573]
  Cofactors: pyridoxal 5'-phosphate
  Location: Cytoplasm
  Function: Catalyzes the reversible conversion of 3-phosphohydroxypyruvate to phosphoserine and of 3-hydroxy-2-oxo-4-phosphonooxybutanoate to phosphohydroxythreonine.
  Evidence for the pathway: by sequence model
